a CcmH-CcmG disulfide (cpd48655) in ModelSEED biochemistry

formula C20H28N8O8R8S4, charge 2; SMILES *[NH2+]C(CS)C(=O)NC(*)C(=O)NC(*)C(=O)NC(CSSCC([NH2+]*)C(=O)NC(*)C(=O)NC(*)C(=O)NC(CS)C(*)=O)C(*)=O

MetaCyc CcmH-CcmG

Formed in:
- ETR-Quinols + a CcmE-[c-type cytochrome--CcmH disulfide] complex + a CcmG protein with reduced cysteine residues <=> Cytochromes-c + Semiquinones + a c-type cytochrome biogenesis protein CcmE + a CcmH-CcmG disulfide (rxn58258)
Consumed in:
- a CcmH-CcmG disulfide <=> a CcmG protein with an internal disulfide bridge + a CcmH protein with reduced cysteine residues (rxn57636)